YhdI/YdeL regulon
Bacillus subtilis subsp. subtilis str. 168, RegPrecise 3

Biological process: Metabolite transport
Regulator family: GntR/MocR
Regulator locus tag: BSU05240, BSU09480
Regulog: YhdI/YdeL - Bacillales
Regulator type: Transcription factor
Size: 2 genes in 2 operons
Method: comparative genomics reconstruction; positions are relative to the first gene's start codon

Regulated operons:
- ydeK. Site: ACTGGTAT-(16)-ACTGGCTG-(8)-AGGCCAAT at -136 (score 10.3). Genes: ydeK (BSU05230): Permease of the drug/metabolite transporter (DMT) superfamily.
- yhdJ. Site: GCTGGCAT-(16)-ATTGGCTA-(8)-ATGCCATT at -92 (score 9.7). Genes: yhdJ (BSU09490): Acetyltransferase (EC 2.3.1.-).
